Crisp1 (MGI:MGI:102553)
Organism: Mus musculus
Type: Gene Ontology causal activity model

Other statements:
- Crisp1 (located in extracellular region) [PMID 10580147]